# ace-2, Protein ACE-2 (Caenorhabditis elegans)

Lipid-related gene in the LIPID MAPS Proteome Database (LMP008085). Gene ID 171905. UniProt G5EDV9.

Synonyms: CELE_Y44E3A.2
GO function: acetylcholinesterase activity (IDA); cholinesterase activity (IBA); protein homodimerization activity (IPI)
GO process: acetylcholine catabolic process (IDA); acetylcholine catabolic process in synaptic cleft (IC); choline metabolic process (IBA); regulation of locomotion (IMP); synaptic transmission, cholinergic (IMP)
GO component: cell (IDA)
Domains: Alpha/Beta hydrolase fold; Carboxylesterase type B, active site; Carboxylesterase, type B; Cholinesterase